Regulon: HTCS_Man-2 regulon
Species: Bacteroides thetaiotaomicron VPI-5482
Database: RegPrecise 3
Biological process: Alpha-mannans utilization
Effector: Alpha-mannans
Regulator family: [Other]
Regulator locus tag: BT3302
Regulog: HTCS_Man-2 - Bacteroidaceae
Regulator type: Transcription factor
Regulation mode: activator
Size: 7 genes in 1 operons
Method: comparative genomics reconstruction; positions are relative to the first gene's start codon

Regulated operons:
Operon manF3-bgslS-malA-sbp_Man-2-susC_Man-2-susD_Man-2-BT3295
  Site: GTACGCTTTTACGACA-(5)-ATATATTTTTGCGACA at -249 (score 8.9)
  manF3 (BT3301): Putative mannan endo-1,6-alpha-mannosidase, GH76 family
  bgslS (BT3300): Beta-D-glucoside glucohydrolase (EC 3.2.1.21)
  malA (BT3299): Alpha-glucosidase 2
  sbp_Man-2 (BT3298): Six-beta-propeller protein, cell surface exposed, putatively involved in polysaccharides binding
  susC_Man-2 (BT3297): TonB-dependent outer membrane transporter of mannan oligosaccharides
  susD_Man-2 (BT3296): Outer membrane polysaccharide binding protein for mannan oligosaccharides
  BT3295: Hypothetical protein
